MNXR201534: reaction in the MetaNetX namespace

Reaction: 2 Na(+) (MNXM27) [side 1] + pregnenolone sulfate (MNXM732771) [side 1] = 2 Na(+) (MNXM27) [side 2] + pregnenolone sulfate (MNXM732771) [side 2]
Mass and charge balanced. Transport between compartments.
Compounds:
- Na(+) (MNXM27; chebi:29101), Na, charge 1, SMILES [Na+]
- pregnenolone sulfate (MNXM732771; chebi:133000), C21H31O5S, charge -1, SMILES CC(=O)[C@H]1CC[C@H]2[C@@H]3CC=C4C[C@@H](OS(=O)(=O)[O-])CC[C@]4(C)[C@H]3CC[C@]12C

The same reaction in each source database:
- Rhea 71095: pregnenolone sulfate(out) + 2 Na(+)(out) = pregnenolone sulfate(in) + 2 Na(+)(in)
